Ortholog: 6-phosphofructo-2-kinase / fructose-2,6-biphosphatase 2
KEGG ortholog K19029
Symbol: PFKFB2
EC: 2.7.1.105, 3.1.3.46

[Reactions catalysed]
- beta-D-Fructose 2,6-bisphosphate + H2O <=> D-Fructose 6-phosphate + Orthophosphate (R00763)

[Pathways]
- Fructose and mannose metabolism (map00051)
- Metabolic pathways (map01100)
- AMPK signaling pathway (map04152)
- Thyroid hormone signaling pathway (map04919)

[Functional classification]
- Enzymes > 2. Transferases > 2.7  Transferring phosphorus-containing groups > 2.7.1  Phosphotransferases with an alcohol group as acceptor > 2.7.1.105  6-phosphofructo-2-kinase
- Enzymes > 3. Hydrolases > 3.1  Acting on ester bonds > 3.1.3  Phosphoric-monoester hydrolases > 3.1.3.46  fructose-2,6-bisphosphate 2-phosphatase

[Genes in model organisms]
- Homo sapiens (human): PFKFB2
- Mus musculus (house mouse): Pfkfb2
- Drosophila melanogaster (fruit fly): Pfrx
- Saccharomyces cerevisiae (budding yeast): FBP26
- Rattus norvegicus (rat): Pfkfb2
- Danio rerio (zebrafish): pfkfb2a, pfkfb2b

[Cross-references]
- GO: 0003873 0004331

[References]
- Batra RS et al. Molecular cloning and tissue-specific expression of mouse kidney 6-phosphofructo-2-kinase/fructose-2,6-bisphosphatase. FEBS Lett 393:167-73 (1996) PMID:8814283
